Left side:
- (13S)-hydroperoxy-(9Z,11E,15Z)-octadecatrienoate [(9Z,11E,13S,15Z)-13-hydroperoxyoctadeca-9,11,15-trienoate]: CHEBI:58757; formula C18H29O4, charge -1; SMILES CC/C=C\C[C@@H](/C=C/C=C\CCCCCCCC(=O)[O-])OO
Right side:
- ectocarpin A [ectocarpin A(1−)]: CHEBI:194362; formula C18H27O3, charge -1; SMILES C/C=C/[C@@H]1C[C@@H]2O[C@@H]2[C@H]1/C=C\CCCCCCCC(=O)[O-]
- H2O [water]: CHEBI:15377; formula H2O, charge 0; SMILES O
Reaction SMILES (left to right): CC/C=C\C[C@@H](/C=C/C=C\CCCCCCCC(=O)[O-])OO>>C/C=C/[C@@H]1C[C@@H]2O[C@@H]2[C@H]1/C=C\CCCCCCCC(=O)[O-].[H]O[H]
Status: approved, chemically balanced.

Enzymes curated in Swiss-Prot (1 proteins, 1 organisms):
- Ectocarpus siliculosus (Brown alga) (Conferva siliculosa): HPB, Hydroperoxide bicyclase CYP5164A3, mitochondrial (D8LQS7; physiological direction left-to-right; experimental; PMID:35835431)

Literature: PMID:35835431

These participants make up RHEA:75599: (13S)-hydroperoxy-(9Z,11E,15Z)-octadecatrienoate = ectocarpin A + H2O
